EC 3.5.1.128: deaminated glutathione amidase (BRENDA)

Protein:
- nit1 (P0DP66); Synechocystis sp. PCC 6803 [Peracchi 2017]
- nit1 (P0DP68); Yersinia enterocolitica [Peracchi 2017]
- NIT1 (P32961); Arabidopsis thaliana [Jez 2019]
- NIT1 (Q86X76); Homo sapiens [Peracchi 2017]
- Nit1 (Q8VDK1); Mus musculus [Peracchi 2017]
- NIT2 (P47016); Saccharomyces cerevisiae [Peracchi 2017]
- NLP2 (Q94JV5); Arabidopsis thaliana [Niehaus 2019]
- PA4475 (Q9HVU6); Pseudomonas aeruginosa, Pseudomonas aeruginosa DSM 22644 [Peracchi 2017]

Natural substrates and products:
- N-(4-oxoglutaryl)-L-cysteinylglycine + H2O -> 2-oxoglutarate + L-cysteinylglycine; Homo sapiens, Mus musculus [Peracchi 2017]
- N-(4-oxoglutaryl)-L-cysteinylglycine + H2O <=> 2-oxoglutarate + L-cysteinylglycine; Saccharomyces cerevisiae, Pseudomonas aeruginosa, Synechocystis sp. PCC 6803, Yersinia enterocolitica, Pseudomonas aeruginosa DSM 22644 [Peracchi 2017]

Substrates and products:
- N-(4-oxoglutaryl)-L-cysteinylglycine + H2O -> 2-oxoglutarate + L-cysteinylglycine; Saccharomyces cerevisiae, Pseudomonas aeruginosa, Synechocystis sp. PCC 6803, Yersinia enterocolitica, Pseudomonas aeruginosa DSM 22644 [Peracchi 2017]
- N-(4-oxoglutaryl)-L-cysteinylglycine + H2O -> 2-oxoglutarate + L-cysteinylglycine (the recombinant enzyme has high and specific amidase activity towards N-(4-oxoglutaryl)-L-cysteinylglycine); Arabidopsis thaliana [Niehaus 2019]

KM:
- 0.035 mM for N-(4-oxoglutaryl)-L-cysteinylglycine (pH 8.5, 22°C); Arabidopsis thaliana [Niehaus 2019]
- 0.045 mM for N-(4-oxoglutaryl)-L-cysteinylglycine (pH 8.5, 30°C); Saccharomyces cerevisiae [Peracchi 2017]

kcat:
- 3.6 s-1 for N-(4-oxoglutaryl)-L-cysteinylglycine (pH 8.5, 30°C); Saccharomyces cerevisiae [Peracchi 2017]
- 4.2 s-1 for N-(4-oxoglutaryl)-L-cysteinylglycine (pH 8.5, 22°C); Arabidopsis thaliana [Niehaus 2019]

kcat/KM:
- 121 mM-1 s-1 for N-(4-oxoglutaryl)-L-cysteinylglycine (pH 8.5, 22°C); Arabidopsis thaliana [Niehaus 2019]
- 80 mM-1 s-1 for N-(4-oxoglutaryl)-L-cysteinylglycine (pH 8.5, 30°C); Saccharomyces cerevisiae [Peracchi 2017]

Specific activity:
- 13.6 µmol/min/mg (pH 8.5, 37°C); Pseudomonas aeruginosa [Peracchi 2017]
- 6.5 µmol/min/mg (pH 8.5, 37°C); Yersinia enterocolitica [Peracchi 2017]
- 7.8 µmol/min/mg (pH 8.5, 37°C); Synechocystis sp. PCC 6803 [Peracchi 2017]
- 8.71 µmol/min/mg (pH 8.5, 37°C); Saccharomyces cerevisiae [Peracchi 2017]

Function:
- malfunction Arabidopsis nit1 knockout lines display a loss in the production of deaminated glutathione with accumulation of higher levels of the glutathione breakdown products cysteinylglycine and cystathionine; Arabidopsis thaliana [Jez 2019]
- physiological function (Nit1-KO mutant cells accumulate deaminated GSH); Homo sapiens [Peracchi 2017]
- physiological function (ablating the Arabidopsis Nit1 gene causes a massive accumulation of N-(4-oxoglutaryl)-L-cysteinylglycine and other marked changes to the metabolome); Arabidopsis thaliana [Niehaus 2019]
- physiological function (deaminated glutathione, i.e. N-(4-oxoglutaryl)-L-cysteinylglycine, is exreted in large amounts in the urine of Nit1 knock-out mice); Mus musculus [Peracchi 2017]
- physiological function (the N-(4-oxoglutaryl)-L-cysteinylglycine repair system is directed to at least two cellular compartments (cytoplasm, plastid) via the use of alternative translation start sites); Arabidopsis thaliana [Niehaus 2019]
- physiological function the enzyme functions as a metabolite repair enzyme that removes deaminated glutathione from the cytoplasm and plastids; Arabidopsis thaliana [Jez 2019]

Localisation:
- cytoplasm; Arabidopsis thaliana [Jez 2019]
- cytoplasm (both cytoplasmic and plastidial localization. The N-(4-oxoglutaryl)-L-cysteinylglycine repair system is directed to at least two cellular compartments (cytoplasm, plastid) via the use of alternative translation start sites); Arabidopsis thaliana [Niehaus 2019]
- plastid; Arabidopsis thaliana [Jez 2019]
- plastid (both cytoplasmic and plastidial localization. The N-(4-oxoglutaryl)-L-cysteinylglycine repair system is directed to at least two cellular compartments (cytoplasm, plastid) via the use of alternative translation start sites); Arabidopsis thaliana [Niehaus 2019]

Source tissue:
- HAP-1 cell; Homo sapiens [Peracchi 2017]
- leaf; Arabidopsis thaliana [Niehaus 2019]

pH optimum:
- 8.5 (assay at); Arabidopsis thaliana [Niehaus 2019]

Temperature optimum:
- 22 °C (assay at); Arabidopsis thaliana [Niehaus 2019]

Names used:
- At4g08790; Arabidopsis thaliana [Niehaus 2019]
- deaminated glutathione amidase; Homo sapiens, Saccharomyces cerevisiae [Peracchi 2017]
- NIT1; Homo sapiens, Saccharomyces cerevisiae, Mus musculus, Synechocystis sp. PCC 6803, Yersinia enterocolitica, Arabidopsis thaliana [Peracchi 2017, Niehaus 2019]
- Nit1 nitrilase; Arabidopsis thaliana [Jez 2019]
- NIT2; Saccharomyces cerevisiae [Peracchi 2017]
- nitrilase-like protein 1; Homo sapiens, Saccharomyces cerevisiae, Mus musculus, Arabidopsis thaliana [Peracchi 2017, Niehaus 2019]
- PA4475; Pseudomonas aeruginosa [Peracchi 2017]

References:
[Peracchi 2017] Peracchi, A.; Veiga-da-Cunha, M.; Kuhara, T.; Ellens, K.W.; Paczia, N.; Stroobant, V.; Seliga, A.K.; Marlaire, S.; Jaisson, S.; Bommer, G.T.; Sun, J.; Huebner, K.; Linster, C.L.; Cooper, A.J.L.; Van Schaftingen, E. Nit1 is a metabolite repair enzyme that hydrolyzes deaminated glutathione (2017), Proc. Natl. Acad. Sci. USA, 114, E3233-E3242 .
[Jez 2019] Jez, J. Plant nitrilase A new job for an old enzyme (2019), Biochem. J., 476, 1105-1107 .
[Niehaus 2019] Niehaus, T.D.; Patterson, J.A.; Alexander, D.C.; Folz, J.S.; Pyc, M.; MacTavish, B.S.; Bruner, S.D.; Mullen, R.T.; Fiehn, O.; Hanson, A.D. The metabolite repair enzyme Nit1 is a dual-targeted amidase that disposes of damaged glutathione in Arabidopsis (2019), Biochem. J., 476, 683-697 .